mifobate
Homo sapiens, Comparative Toxicogenomics Database, MeSH C051602

Interactions in context:
- mifobate inhibits the reaction [mono-(2-ethylhexyl)phthalate results in decreased expression of MMP9 protein] (PMID 28416457)
- mifobate inhibits the reaction [Rosiglitazone results in increased expression of and results in increased activity of SLC15A1 protein] (PMID 22108913)
- mifobate inhibits the reaction [mono-(2-ethylhexyl)phthalate results in increased expression of TIMP1 protein] (PMID 28416457)

Effects on cell and tissue processes:
- mifobate inhibits the reaction [mono-(2-ethylhexyl)phthalate results in decreased positive regulation of trophoblast cell migration], in Trophoblasts, Cell Line, Transformed (PMID 28416457)
